iCHOv1_DG44: Limonene and pinene degradation
Organism: Cricetulus griseus
3 reactions and 4 genes.
The model file names no subsystems; reactions are grouped by the subsystem or pathway that their identifiers have in BiGG, VMH, KEGG or MetaCyc, so a group may be only a fragment of its pathway.

reaction | equation | compartment | EC | gene rule | PMID
Cytochrome P450 2C9 | H+ + Limnen c + NADPH + O2 => (-)-trans-carveol + H2O + NADP+ | cytosol | - | (LOC100754462 or LOC100754177 or LOC100753681) and Por | -
Cytochrome P450 2C9 | H+ + Limnen c + NADPH + O2 => H2O + NADP+ + Perillyl alcohol | cytosol | 1.14.13.49 | (LOC100754462 or LOC100754177 or LOC100753681) and Por | -
Cytochrome P450 2C9 | (+)-alpha-Pinene + H+ + NADPH + O2 => Alpha-Pinene-oxide + H2O + NADP+ | cytosol | - | (LOC100754462 or LOC100754177 or LOC100753681) and Por | -